1-deoxy-D-xylulose 5-phosphate biosynthesis in Polaromonas naphthalenivorans (strain CJ2)

Class: Metabolic intermediate biosynthesis

Sub-pathway: 1-deoxy-D-xylulose 5-phosphate from D-glyceraldehyde 3-phosphate and pyruvate
Step 1 of 1: 1-deoxy-D-xylulose-5-phosphate synthase, gene dxs (Pnap_1501), UniProt A1VMD7, EC 2.2.1.7
  D-glyceraldehyde 3-phosphate + pyruvate + H(+) = 1-deoxy-D-xylulose 5-phosphate + CO2 [RHEA:12605]
  Cofactors: Mg(2+), thiamine diphosphate
  Function: Catalyzes the acyloin condensation reaction between C atoms 2 and 3 of pyruvate and glyceraldehyde 3-phosphate to yield 1-deoxy-D-xylulose-5-phosphate (DXP).
  Evidence for the pathway: by sequence model
